Patterns of coexpression with photosynthesis pathway genes
Transcriptional Coordination of the Metabolic Network in Arabidopsis. Hairong Wei, et al. Plant Physiol. 2006 Oct;142(2):762-774. PMC1586052, F7

Patterns of coexpression with photosynthesis pathway genes. Genes that are coexpressed (p value < 1E-60) with each gene in the photosynthesis light reaction pathway are shown.
